Pathway: Nitrogen metabolism
Organism: Mycobacterium sp. (strain KMS)

Class: Nitrogen metabolism

Member: Peroxynitrite isomerase, gene Mkms_4620, UniProt A1ULV3, EC 5.99.-.-
  peroxynitrite => nitrate [RHEA:63116]
  Cofactors: heme b
  Evidence for the pathway: by sequence model
